Apoptosis in breast cancer
Distinct mechanisms of cell in breast cancer and their clinical implication. Aodi Li, et al. Cell Biol Toxicol. 2025 Dec 9;42(1). PMC12790538, F2

Mechanisms of apoptosis in breast cancer. Death ligands (TNF-α, FasL, TRAIL) engage TNFR/Fas/DR4-5 to assemble TRADD–FADD–TRAF2/RIP, activate caspase-8, and cleave caspase-3 (extrinsic pathway). Mitochondrial stress releases cytochrome c, forming Apaf-1–caspase-9 to activate caspase-3 (intrinsic pathway). Bcl-2/Bcl-xL restrain mitochondrial permeabilization, whereas p53 promotes apoptosis partly by repressing Bcl-xL. Pro-survival NF-κB/STAT3 signaling counteracts these effects. Representative agents (e.g., berberine/curcumin; APR-246/CX-5461; inhibitors of NF-κB/STAT3) modulate these nodes to restore apoptotic sensitivity

Possible Homo sapiens genes, matched automatically to the figure's text: FAS, FADD, TRADD, TRAF2, STAT3
